Relations of Homo sapiens ZNF573 in Comparative Toxicogenomics Database, through Pathway Commons
Pathway Commons computed the links between genes from records about chemicals. Many just mean that two genes share a chemical or a treatment in the cited papers.

ZNF573 has its expression controlled by NOG [PMID 27188386].
ZNF573 is affected by 2-methylcholine [PMID 21179406]; 2-palmitoylglycerol [PMID 37199045]; N(alpha)-methyl-L-tryptophan [PMID 31054353]; Selenium [PMID 19244175]; Vitamin E [PMID 19244175]; acrolein [PMID 32699268]; aflatoxin B1 [PMID 27153756]; alpha-pinene [PMID 32699268]; atrazine [PMID 22378314]; avobenzone [PMID 31016361]; benzo[a]pyrene [PMID 20064835, 27901495]; bisphenol A [PMID 31601247]; cisplatin [PMID 27594783]; copper(II) sulfate [PMID 19549813]; cyclosporin A [PMID 25562108]; disodium selenite [PMID 18175754]; dorsomorphin [PMID 27188386]; fulvestrant [PMID 31601247]; gallic acid [PMID 34408198]; hydrogen peroxide [PMID 20044591]; methyl methanesulfonate [PMID 23649840]; methylmercury chloride [PMID 28001369]; ozone [PMID 32699268, 35430440]; paracetamol [PMID 26690555, 29067470]; phenylmercury acetate [PMID 26272509, 27188386].
ZNF573 is affected by quercetin [PMID 21632981]; sunitinib [PMID 31533062]; temozolomide [PMID 31758290]; testosterone [PMID 33359661]; valproic acid [PMID 23179753, 24383497, 25979313, 26272509, 27188386, 28001369]; volatile organic compound [PMID 32699268].